PIP4P2 (Homo sapiens): relations recorded in Comparative Toxicogenomics Database
This database curates links between chemicals and genes. Its gene-to-gene pairs are inferred by rule, often only because both genes are linked to the same chemical, so the cited papers may not show a direct effect.

PIP4P2 has its expression controlled by NOG [PMID 27188386]; PPARA [PMID 19710929].
PIP4P2 is affected by 2,3,7,8-tetrachlorodibenzodioxine [PMID 21570461, 22574217]; CGP 52608 [PMID 28238834]; FR900359 [PMID 37730182]; N(alpha)-methyl-L-tryptophan [PMID 31054353]; S-(1,2-dichlorovinyl)-L-cysteine [PMID 35811015]; aflatoxin B1 [PMID 20106945]; all-trans-retinoic acid [PMID 23724009, 33167477]; bisphenol A [PMID 27685785, 31601247]; cisplatin [PMID 27594783]; crocidolite asbestos [PMID 29523930]; dorsomorphin [PMID 27188386]; doxorubicin [PMID 29803840]; iron dichloride [PMID 35984750]; ivermectin [PMID 32959892]; lead(0) [PMID 28903495]; leflunomide [PMID 28988120]; lipopolysaccharide [PMID 35811015]; phenylmercury acetate [PMID 26272509, 27188386]; pirinixic acid [PMID 19710929]; potassium dichromate [PMID 23718831]; sunitinib [PMID 31533062]; temozolomide [PMID 31758290]; trichostatin A [PMID 28542535]; triclosan [PMID 30510588]; urethane [PMID 28818685].
PIP4P2 is affected by valproic acid [PMID 25979313, 29154799]; zoledronic acid [PMID 24714768].
PIP4P2 is in a complex with RORA.